Activation, Transforming Growth Factor beta pathway
Key event 1469, AOP-Wiki

Level of organisation: Molecular
Upstream events: Activation, Latent Transforming Growth Factor Beta 1
Downstream events: Increase, Differentiation of fibroblasts; Epithelial Mesenchymal Transition

Part of:
- Latent Transforming Growth Factor beta1 activation leads to pulmonary fibrosis (AOP 241, as key event)